Curated chemical-gene interactions, Comparative Toxicogenomics Database
Organism: Alburnus tarichi

Effects on cell and tissue processes:
- the compound results in decreased glutathione transferase activity, in Liver (PMID 30015991)

Compound: cyhalothrin (MeSH C037304)
